H2-Q7
Organism: Mus musculus
Protein name: H-2 class I histocompatibility antigen, Q7 alpha chain

Receptors in cell-cell communication lists:
1. Cd8a (T-cell surface glycoprotein CD8 alpha chain): listed by CellChatDB v2, OmniPath ligrecextra; MHC-I signalling; cell-cell contact; KEGG: mmu04514; stimulation; PMID 1908512, 12853576, 9177355, 10809759, 12899833, 9331948, 21645925, 10843658
2. A0A0N4SV83: listed by OmniPath ligrecextra; stimulation; PMID 9560253, 9295021, 18448674, 18332182
3. Canx (Calnexin): listed by OmniPath ligrecextra; PMID 7876141, 35271311, 29568061, 17467700
4. Cd3d (T-cell surface glycoprotein CD3 delta chain): listed by OmniPath ligrecextra; PMID 31848223, 32196115
5. Cd3g (T-cell surface glycoprotein CD3 gamma chain): listed by OmniPath ligrecextra; PMID 31848223, 32196115
6. Cd4 (T-cell surface glycoprotein CD4): listed by OmniPath ligrecextra; PMID 32196115
7. Cd8b (T-cell surface glycoprotein CD8 beta chain): listed by OmniPath ligrecextra; stimulation
8. Cd8b1: listed by CellChatDB v2; MHC-I signalling; cell-cell contact; KEGG: mmu04514
9. Ddr1 (Epithelial discoidin domain-containing receptor 1): listed by OmniPath ligrecextra
10. Erbb2 (Receptor tyrosine-protein kinase erbB-2): listed by OmniPath ligrecextra; PMID 10593938
11. Kir3dl1 (Killer cell immunoglobulin-like receptor 3DL1): listed by CellChatDB v2; MHC-I signalling; cell-cell contact; PMID 28484462
12. Klrd1 (Natural killer cells antigen CD94): listed by OmniPath ligrecextra; stimulation; PMID 9405670, 8046333, 16189514, 18332182, 9295021, 18083576, 18448674
13. Notch4 (Neurogenic locus notch homolog protein 4): listed by OmniPath ligrecextra; PMID 32196115
14. Pirb (Paired immunoglobulin-like receptor B): listed by OmniPath ligrecextra; PMID 17056715, 9531263, 10190906, 12853576, 24899623, 15670976, 19124746, 16455647, 28484462, 21270408, 27649529, 24018270
15. Q60709: listed by OmniPath ligrecextra; PMID 19184004
16. Q673W2: listed by OmniPath ligrecextra; stimulation; PMID 11163076, 11323700, 12794140, 12454284, 19858347, 23440420, 10429675, 17407096, 9686591, 32404419, 11009104, 22020283, 8617928, 8760804, 9768753, 10820396, 24018270, 15607823, 15719024, 8046332, 33441440, 31519864, 17182537, 25480565, 27045007, 23857132, 9378975, 28484462, 24563253, 12853576, 11955593, 27649529, 32196115, 25740999, 16189514, 16141329, 31210416, 28546555, 22772445, 18624290, 21746965, 25033772, 28218747, 15580655, 23804219, 21115737
17. Q673W4: listed by OmniPath ligrecextra; stimulation; PMID 11163076, 11323700, 12794140, 12454284, 19858347, 23440420, 10429675, 17407096, 9686591, 32404419, 11009104, 22020283, 8617928, 8760804, 9768753, 10820396, 24018270, 15607823, 15719024, 8046332, 33441440, 31519864, 17182537, 25480565, 27045007, 23857132, 9378975, 28484462, 24563253, 12853576, 11955593, 27649529, 32196115, 25740999, 16189514, 16141329, 31210416, 28546555, 22772445, 18624290, 21746965, 25033772, 28218747, 15580655, 23804219, 21115737
18. Q9WTJ9: listed by OmniPath ligrecextra; stimulation; PMID 9560253, 9295021, 18448674, 18332182
19. Q9WU32: listed by OmniPath ligrecextra; stimulation; PMID 9560253, 9295021, 18448674, 18332182